A human disease entry

Genes
* IL23R (interleukin 23 receptor)
* IL10 (interleukin 10)
* IL37 (interleukin 37)
* MST1 (macrophage stimulating 1)

Pathogens
* Fusobacterium varium

Pathways
* Cytokine-cytokine receptor interaction (hsa04060)
* JAK-STAT signaling pathway (hsa04630)

Drugs
* Triamcinolone acetonide
* Dexamethasone
* Dexamethasone sodium phosphate
* Hydrocortisone
* Hydrocortisone acetate
* Hydrocortisone sodium succinate
* Prednisolone
* Prednisolone sodium phosphate
* Prednisone
* Budesonide
* Sulfasalazine
* Mesalamine
* Olsalazine sodium
* Balsalazide disodium
* Methylprednisolone
* Methylprednisolone sodium succinate
* Methylprednisolone acetate
* Cortisone acetate
* Infliximab
* Adalimumab
* Golimumab
* Ustekinumab
* Risankizumab
* Mirikizumab
* Etrasimod arginine
* Tofacitinib citrate
* Upadacitinib hydrate
* Vedolizumab

The disease described above: Ulcerative colitis
KEGG disease H01466
Category: Immune system disease

Ulcerative colitis (UC) is one subtype of inflammatory bowel disease (IBD) whose pathogenesis is multifactorial and includes influences from genes, the environment, and the gut microbiome. In UC the inflammatory is limited to the mucosa of the colon and rectum. Clinically, the most common manifestation of UC may include bloody diarrhea, abdominal pain. In most severe cases, patients may experience fever, weight loss, anemia, and the intestine can get distended, presenting deep ulceration and possibly intestinal perforation.The long-time duration of the disease increases a colorectal cancer risk. UC is associated with a Th2 immune response. Recent genetic analyses have linked genes including interleukin 23 receptor, interleukin 10 and macrophage stimulating 1.

Parent group
* Inflammatory bowel disease (IBD)

Classification
* Human diseases in ICD-11 classification > 13 Diseases of the digestive system > Inflammatory bowel diseases > DD71  Ulcerative colitis

Cross-references
* ICD-11: DD71
* ICD-10: K51
* MeSH: D003093
* OMIM: 612261 619398

References
* de Mattos BR et al. Inflammatory Bowel Disease: An Overview of Immune Mechanisms and Biological Treatments. Mediators Inflamm 2015:493012 (2015) PMID:26339135 [description and drug]
* Abraham C and Cho JH. Inflammatory bowel disease. N Engl J Med 361:2066-78 (2009) doi:10.1056/NEJMra0804647
* Duerr RH et al. A genome-wide association study identifies IL23R as an inflammatory bowel disease gene. Science 314:1461-3 (2006) PMID:17068223 [IL23R]
* Franke A et al. Sequence variants in IL10, ARPC2 and multiple other loci contribute to ulcerative colitis susceptibility. Nat Genet 40:1319-23 (2008) PMID:18836448 [IL10]
* Zhang ZZ et al. Homozygous IL37 mutation associated with infantile inflammatory bowel disease. Proc Natl Acad Sci U S A 118:e2009217118 (2021) PMID:33674380 [IL37]
* Hauser F et al. Macrophage-stimulating protein polymorphism rs3197999 is associated with a gain of function: implications for inflammatory bowel disease. Genes Immun 13:321-7 (2012) PMID:22237417 [MST1]
